Curated chemical-gene interactions, Comparative Toxicogenomics Database
Organism: Mus musculus

Interactions in context:
- the compound inhibits the reaction [cobaltiprotoporphyrin results in increased activity of HMOX1 protein] (PMID 20338241)

Compound: Dioxolanes (MeSH D004148)
